Three metabolic pathways proposed to explain arsenic metabolism via bio-methylation. Challenger's pathway (red arrows), Hayakawa's pathway (blue arrows), and Naranmandura's pathway (green arrows)
Arsenic: Various species with different effects on cytochrome P450 regulation in humans. Mahmoud A. El-Ghiaty, et al. EXCLI J. 2021;20:1184-1242. PMC8419240, F2

The three metabolic pathways proposed to explain arsenic metabolism via bio-methylation. Challenger's pathway (red arrows), Hayakawa's pathway (blue arrows), and Naranmandura's pathway (green arrows).
